Pathway figure: Schematic summary of general roles of RAS-RAF-MEK pathway in protecting dendritic atrophy caused by dynein malfunction or mitochondrial dysfunction
Paper: Cellular model of neuronal atrophy induced by DYNC1I1 deficiency reveals protective roles of RAS-RAF-MEK signaling. Zhi-Dong Liu, et al. Protein Cell. 2016 Sep;7(9):638-650. PMC5003791, F6
